Heme Biosynthesis in Homo sapiens
Subsystem of iAT_PLT_636, a genome-scale metabolic model of Homo sapiens. It holds 9 reactions and 7 genes.

- 2 5-Amino-4-oxopentanoate → 2 H2O + H+ + Porphobilinogen in the cytosol. Porphobilinogen synthase (EC 4.2.1.24), encoded by ALAD.
- H2O + 4 Porphobilinogen → Hydroxymethylbilane + 4 Ammonium in the cytosol. Hydroxymethylbilane synthase (EC 2.5.1.61, 4.3.1.8), encoded by HMBS.
- Hydroxymethylbilane → H2O + Uroporphyrinogen III in the cytosol. Uroporphyrinogen-III synthase (EC 4.2.1.75), encoded by UROS.
- 4 H+ + Uroporphyrinogen III → 4 CO2 + Coproporphyrinogen III in the cytosol. Uroporphyrinogen decarboxylase (uroporphyrinogen III) (EC 4.1.1.37), encoded by UROD.
- Coproporphyrinogen III + 2 H+ + O2 → 2 CO2 + 2 H2O + Protoporphyrinogen IX in the cytosol. Coproporphyrinogen oxidase (O2 required) (EC 1.3.3.3), encoded by CPOX.
- Protoporphyrinogen IX [cytosol] ⇌ Protoporphyrinogen IX [mitochondria]. Protoporphyrinogen IX mitochondrial transport, no gene assigned.
- 3 O2 + 2 Protoporphyrinogen IX → 6 H2O + 2 Protoporphyrin in the mitochondria. Protoporphyrinogen oxidase  mitochondrial (EC 1.3.3.4), encoded by PPOX.
- Fe2+ + Protoporphyrin → 2 H+ + Protoheme in the mitochondria. Ferrochelatase  mitochondrial (EC 4.99.1.1), encoded by FECH.
- 5-Amino-4-oxopentanoate [cytosol] ⇌ 5-Amino-4-oxopentanoate [mitochondria]. 5 Aminolevulinate mitochondrial transport, no gene assigned.